# ALG6 deficiency in N-glycan precursor biosynthesis
KEGG network element N00658, Homo sapiens
Type: Variant

Definition
G00007+Glc-P-Dol -- ALG6*

Steps
Step 1: The mutant ALG6* fails to act on G00007+Glc-P-Dol ((GlcNAc)2 (Man)9 (PP-Dol)1+Dolichyl beta-D-glucosyl phosphate).

Variants
29929v1  ALG6 deficiency

Metabolites
G00007
Dolichyl beta-D-glucosyl phosphate (C01246)

Genes
ALG6; ALG6, alpha-1,3-glucosyltransferase (GeneID 29929)

Network maps
N-Glycan biosynthesis (nt06015)

Pathways
N-Glycan biosynthesis (hsa00510)

Diseases
Congenital disorders of glycosylation type I (H00118)

References
Imbach T et al. A mutation in the human ortholog of the Saccharomyces cerevisiae ALG6 gene causes carbohydrate-deficient glycoprotein syndrome type-Ic. Proc Natl Acad Sci U S A 96:6982-7 (1999) doi:10.1073/pnas.96.12.6982
